Organism: Methanococcus maripaludis (strain C7 / ATCC BAA-1331)

Member: tRNA-guanine(15) transglycosylase, gene tgtA (MmarC7_1632), UniProt A6VJR4, EC 2.4.2.48
  guanosine(15) in tRNA + 7-cyano-7-carbaguanine = 7-cyano-7-carbaguanosine(15) in tRNA + guanine [RHEA:43164]
  Cofactors: Zn(2+)
  Evidence for the pathway: by sequence model

Pathway: archaeosine-tRNA biosynthesis (trna modification) in Methanococcus maripaludis (strain C7 / ATCC BAA-1331).
